Organism: Streptomyces coelicolor A3(2)
Source: Abasy Atlas
Method: natural decomposition of the regulatory network into locally independent modules

Genes:
- SCO5226: ribonucleotide-diphosphate reductase large chain
- nrdB: ribonucleotide-diphosphate reductase small chain
- nrdJ: vitamin B12-dependent ribonucleotide reductase
- nrdR: transcriptional regulator NrdR
- nrdS: AraC family transcription regulator

Regulatory module: Module M17: DNA replication
Enriched processes: DNA replication (GO:0006260, q = 6.5e-04)
